EC 3.5.2.2: dihydropyrimidinase

Reaction catalysed:
- 5,6-dihydrouracil + H2O = 3-(carbamoylamino)propanoate + H(+)
Other names: hydantoinase
Comments:
- Also acts on dihydrothymine and hydantoin.
Class: Hydrolases (EC 3.-.-.-) > Acting on carbon-nitrogen bonds, other than peptide bonds (EC 3.5.-.-) > In cyclic amides (EC 3.5.2.-)
Rhea reactions: 5,6-dihydrouracil + H2O = 3-(carbamoylamino)propanoate + H(+) (RHEA:16121); 5,6-dihydrothymine + H2O = 3-(carbamoylamino)-2-methylpropanoate + H(+) (RHEA:37335)
Cofactors recorded on its proteins: Zn(2+) (13)
Pathways recorded on its proteins:
- Amino-acid biosynthesis; beta-alanine biosynthesis (2)
- Nucleotide metabolism; pyrimidine nucleotide metabolism (1)

Swiss-Prot proteins (13 in 11 organisms):
- Arabidopsis thaliana (Mouse-ear cress): PYD2 (Q9FMP3)
- Caenorhabditis briggsae: dhp-1 (Q60Q85), dhp-2 (Q61YQ1)
- Caenorhabditis elegans: dhp-1 (Q21773), dhp-2 (Q18677)
- Dictyostelium discoideum (Social amoeba): pyd2 (Q55DL0)
- Drosophila melanogaster (Fruit fly): CRMP (Q8IPQ2)
- Homo sapiens (Human): DPYS (Q14117)
- Lachancea kluyveri (strain ATCC 58438 / CBS 3082 / BCRC 21498 / NBRC 1685 / JCM 7257 / NCYC 543 / NRRL Y-12651) (Yeast) (Saccharomyces kluyveri): PYD2 (Q9P903)
- Mus musculus (Mouse): Dpys (Q9EQF5)
- Pseudomonas aeruginosa (strain ATCC 15692 / DSM 22644 / CIP 104116 / JCM 14847 / LMG 12228 / 1C / PRS 101 / PAO1): dht (Q9I676)
- Pseudomonas putida (Arthrobacter siderocapsulatus): dht (Q59699)
- Rattus norvegicus (Rat): Dpys (Q63150)
